OptFlux repository model iMF721: Fatty acid elongation
Organism: an organism that the file does not name
18 reactions and 12 genes.
The model file names no subsystems; reactions are grouped by the subsystem or pathway that their identifiers have in BiGG, VMH, KEGG or MetaCyc, so a group may be only a fragment of its pathway.

1. Hexanoyl-CoA:acetyl-CoA C-acyltransferase (rxn03248), EC 2.3.1.16
   Acetyl-CoA + Hexanoyl-CoA ⇌ CoA + 3-Oxooctanoyl-CoA  (cytosol)
   Genes: (PSHAa0010) or (PSHAa1454) or (PSHAa0908 and PSHAa2128)

2. (S)-Hydroxyoctanoyl-CoA:NAD+ oxidoreductase (rxn03246), EC 1.1.1.35
   NAD + (S)-Hydroxyoctanoyl-CoA ⇌ NADH + H+ + 3-Oxooctanoyl-CoA  (cytosol)
   Genes: PSHAa0011 and PSHAa0967 and PSHAa0399 and PSHAa1458

3. (S)-3-Hydroxytetradecanoyl-CoA hydro-lyase (rxn03241), EC 4.2.1.17
   (S)-3-Hydroxytetradecanoyl-CoA ⇌ H2O + (2E)-Tetradecenoyl-CoA  (cytosol)
   Genes: (PSHAa0717 and PSHAa0903 and PSHAa0905) or (PSHAa0011 and PSHAa0967) or (PSHAa2481)

4. (S)-3-Hydroxyhexadecanoyl-CoA:NAD+ oxidoreductase (rxn03239), EC 1.1.1.35
   NAD + (S)-3-Hydroxyhexadecanoyl-CoA ⇌ NADH + H+ + 3-Oxopalmitoyl-CoA  (cytosol)
   Genes: PSHAa0011 and PSHAa0967 and PSHAa0399 and PSHAa1458

5. myristoyl-CoA:acetylCoA C-myristoyltransferase (rxn02804), EC 2.3.1.16
   Acetyl-CoA + Myristoyl-CoA ⇌ CoA + 3-Oxopalmitoyl-CoA  (cytosol)
   Genes: (PSHAa0010) or (PSHAa1454) or (PSHAa0908 and PSHAa2128)

6. Lauroyl-CoA:acetyl-CoA C-acyltransferase (rxn06510), EC 2.3.1.16
   Acetyl-CoA + Lauroyl-CoA ⇌ CoA + 3-Oxotetradecanoyl-CoA  (cytosol)
   Genes: (PSHAa0010) or (PSHAa1454) or (PSHAa0908 and PSHAa2128)

7. (S)-3-Hydroxytetradecanoyl-CoA:NAD+ oxidoreductase (rxn06777), EC 1.1.1.35
   NAD + (S)-3-Hydroxytetradecanoyl-CoA ⇌ NADH + H+ + 3-Oxotetradecanoyl-CoA  (cytosol)
   Genes: PSHAa0011 and PSHAa0967 and PSHAa0399 and PSHAa1458

8. (S)-3-Hydroxydodecanoyl-CoA:NAD+ oxidoreductase (rxn03242), EC 1.1.1.35
   NAD + (S)-3-Hydroxydodecanoyl-CoA ⇌ NADH + H+ + 3-Oxododecanoyl-CoA  (cytosol)
   Genes: PSHAa0011 and PSHAa0967 and PSHAa0399 and PSHAa1458

9. Decanoyl-CoA:acetyl-CoA C-acyltransferase (rxn03243), EC 2.3.1.16
   Acetyl-CoA + Decanoyl-CoA ⇌ CoA + 3-Oxododecanoyl-CoA  (cytosol)
   Genes: (PSHAa0010) or (PSHAa1454) or (PSHAa0908 and PSHAa2128)

10. (S)-Hydroxydecanoyl-CoA:NAD+ oxidoreductase (rxn03244), EC 1.1.1.35
   NAD + (S)-Hydroxydecanoyl-CoA ⇌ NADH + H+ + 3-Oxodecanoyl-CoA  (cytosol)
   Genes: PSHAa0011 and PSHAa0967 and PSHAa0399 and PSHAa1458

11. Octanoyl-CoA:acetyl-CoA C-acyltransferase (rxn02680), EC 2.3.1.16
   Acetyl-CoA + Octanoyl-CoA ⇌ CoA + 3-Oxodecanoyl-CoA  (cytosol)
   Genes: (PSHAa0010) or (PSHAa1454) or (PSHAa0908 and PSHAa2128)

12. (S)-Hydroxyhexanoyl-CoA hydro-lyase (rxn03250), EC 4.2.1.17
   (S)-Hydroxyhexanoyl-CoA ⇌ H2O + (2E)-Hexenoyl-CoA  (cytosol)
   Genes: (PSHAa0717 and PSHAa0903 and PSHAa0905) or (PSHAa0011 and PSHAa0967) or (PSHAa2481)

13. (S)-Hydroxydecanoyl-CoA hydro-lyase (rxn03245), EC 4.2.1.17
   (S)-Hydroxydecanoyl-CoA ⇌ H2O + (2E)-Decenoyl-CoA  (cytosol)
   Genes: (PSHAa0717 and PSHAa0903 and PSHAa0905) or (PSHAa0011 and PSHAa0967) or (PSHAa2481)

14. Acetyl-CoA:acetyl-CoA C-acetyltransferase (rxn00874), EC 2.3.1.9
   Acetyl-CoA + Butyryl-CoA ⇌ CoA + 3-Oxohexanoyl-CoA  (cytosol)
   Genes: (PSHAa0010) or (PSHAa1454) or (PSHAa0908 and PSHAa2128)

15. (S)-Hydroxyhexanoyl-CoA:NAD+ oxidoreductase (rxn03249), EC 1.1.1.35
   NAD + (S)-Hydroxyhexanoyl-CoA ⇌ NADH + H+ + 3-Oxohexanoyl-CoA  (cytosol)
   Genes: PSHAa0011 and PSHAa0967 and PSHAa0399 and PSHAa1458

16. (S)-3-Hydroxyhexadecanoyl-CoA hydro-lyase (rxn03240), EC 4.2.1.17
   (S)-3-Hydroxyhexadecanoyl-CoA ⇌ H2O + (2E)-Hexadecenoyl-CoA  (cytosol)
   Genes: (PSHAa0717 and PSHAa0903 and PSHAa0905) or (PSHAa0011 and PSHAa0967) or (PSHAa2481)

17. (S)-3-Hydroxydodecanoyl-CoA hydro-lyase (rxn02911), EC 4.2.1.17
   (S)-3-Hydroxydodecanoyl-CoA ⇌ H2O + (2E)-Dodecenoyl-CoA  (cytosol)
   Genes: (PSHAa0717 and PSHAa0903 and PSHAa0905) or (PSHAa0011 and PSHAa0967) or (PSHAa2481)

18. (S)-Hydroxyoctanoyl-CoA hydro-lyase (rxn03247), EC 4.2.1.17
   (S)-Hydroxyoctanoyl-CoA ⇌ H2O + (2E)-Octenoyl-CoA  (cytosol)
   Genes: (PSHAa0717 and PSHAa0903 and PSHAa0905) or (PSHAa0011 and PSHAa0967) or (PSHAa2481)